Compound: Ferrocytochrome c3
KEGG compound C02684
Also called: Reduced cytochrome c3

Reactions:
* 2 Ferricytochrome c3 + Hydrogen <=> 2 Ferrocytochrome c3 + 2 H+ (R04015, EC 1.12.2.1)
* Sulfite + Hydrogen sulfide + 2 Ferricytochrome c3 <=> Thiosulfate + 2 Ferrocytochrome c3 (R11606, EC 1.8.2.5)

Cross-references:
* PubChem: 5653
* ChEBI: 17714
